Curated chemical-gene interactions, Comparative Toxicogenomics Database
Organism: Cavia porcellus

The compound results in decreased activity of protein:
- ALOX5 (PMID 23238474)

Compound: 2,3,5-trimethyl-6-(12-hydroxy-5,10-dodecadiynyl)-1,4-benzoquinone (MeSH C036837)
